Curated chemical-gene interactions, Comparative Toxicogenomics Database
Organism: Homo sapiens

Effects on cell and tissue processes:
- the compound results in increased positive regulation of cell death, in Neural Stem Cells, Cell Line, Tumor (PMID 26552463)

Compound: yellow 2G (MeSH C010377)
